A compound

Properties:
  Formula: C17H12O
  Exact mass: 232.0888
  Mol weight: 232.28

Reactions:
  1-Hydroxypyrene + S-Adenosyl-L-methionine <=> this compound + S-Adenosyl-L-homocysteine (R09177, EC 2.1.1.-)
  this compound + Oxygen <=> 1-Methoxypyrene-6,7-oxide + H2O (R09178, EC 1.14.-.-)

Pathways:
  Polycyclic aromatic hydrocarbon degradation (map00624)
  Microbial metabolism in diverse environments (map01120)

The compound described above: 1-Methoxypyrene
KEGG compound C18259

Cross-references:
  CAS: 34246-96-3
  PubChem: 103061441
  ChEBI: 81610
